Caption: Schematic diagram illustrating the signaling pathways involved in 8-PK's inhibition of RANTES production in H1N1-infected A549 cells. After viral ssRNA binding to TLR, the adaptor protein MyD88 couples TLR and IRAK. Subsequently, MyD88 mediates a signaling cascade in TLR-triggered cells that leads to activation of IKK-IκB-NFκB pathways and control inflammatory genes expression include RANTES. The core IKK complex consists of the kinases IKKα and IKKβ and the regulatory IKKγ/NEMO protein. The activation of IKKα/β depends on phosphorylation of serines at their activation loop. This process probably involves phosphorylation by recruit upstream kinases such as TAK1 leading to the rapid phosphorylation, ubiquitination, and ultimately proteolytic degradation of IκB, which frees NF-κB to translocate to the nucleus, where it regulates RANTES gene transcription. The suppression of H1N1-induced RANTES production by 8-PK may occur through downregulate IκB degradation and NF-κB nuclear translocation. Whether 8-PK interfere undefined upstream TAK1-IKK events to suppress RANTES production needed further study. An alternative pathway regulating RANTES production is via PI3K pathway. This leads to the activation of Akt, a cytosolic serine/threonine kinase that acts downstream of PI3K, and subsequently phosphorylation of IRF-3, a transcription factor that regulate RANTES gene expression. We found that 8-PK also can target at PI3K to block PI3K-mediated Akt phosphorylation and downregulate subsequently either NF-κB nuclear translocation or IRF-3 phosphorylation in A549 cells reciprocally to suppress RANTES production. ssRNA, single strand RNA; TLR, Toll-like receptor; MyD88, myeloid differentiation (MyD) marker; IRAK, IL-1R-activated kinase; TRAF6, TNFα receptor-associated factor 6; TAK1, transforming growth factor-β (TGF-β)-activated kinase 1; RANTES, regulated on activation, normal T cell expressed and secreted.
Paper: 8-Prenylkaempferol Suppresses Influenza A Virus-Induced RANTES Production in A549 Cells via Blocking PI3K-Mediated Transcriptional Activation of NF-κB and IRF3. Wen-Fei Chiou, et al. Evid Based Complement Alternat Med. 2011;2011:920828. PMC3137797, Figure 8
Pathway figure: Schematic diagram illustrating the signaling pathways involved in 8-PK's inhibition of RANTES production in H1N1-infected A549 cells
